ddca (cpd01741) in ModelSEED biochemistry

formula C12H23O2, charge -1, mass 199.0; SMILES CCCCCCCCCCCC(=O)[O-]; InChIKey POULHZVOKOAJMA-UHFFFAOYSA-M

Synonyms: 1-undecanecarboxylate; n-dodecanoic acid; C12 fatty acid anion; CH3-[CH2]10-COO(-); Dodecanoate; Dodecanoate (n-C12:0); Dodecanoic acid; Dodecylcarboxylate

KEGG C02679; MetaCyc DODECANOATE; ChEBI 18262; BiGG ddca

Formed in:
- H2O + Dodecanoyl-ACP <=> H+ + ddca + ACP (rxn06556, EC 3.1.2.14, 3.1.2.21)
- ddca [inside] <=> ddca [outside] (rxn08318)
- H2O + Lauroyl-CoA => CoA + H+ + ddca (rxn08440, EC 3.1.2.2)
- H2O + 1-dodecanoyl-sn-glycerol 3-phosphate => H+ + Glycerol-3-phosphate + ddca (rxn08796, EC 3.1.1.5)
- H2O + 1-Acyl-sn-glycero-3-phosphoethanolamine dodecanoyl <=> H+ + Glycerophosphoethanolamine + ddca (rxn08803, EC 3.1.1.5)
- H2O + 1-Acyl-sn-glycero-3-phosphoglycerol dodecanoyl <=> H+ + ddca + Glycerophosphoglycerol (rxn08810, EC 3.1.1.5)
- H2O + 2-dodecanoyl-sn-glycerol 3-phosphate <=> 2 H+ + Glycerol-3-phosphate + ddca (rxn08817, EC 3.1.1.5)
- H2O + 2-Acyl-sn-glycero-3-phosphoethanolamine dodecanoyl <=> H+ + Glycerophosphoethanolamine + ddca (rxn08838, EC 3.1.1.5)
- H2O + 2-Acyl-sn-glycero-3-phosphoglycerol dodecanoyl <=> H+ + ddca + Glycerophosphoglycerol (rxn08845, EC 3.1.1.5)
- H2O + 1,2-didodecanoyl-sn-glycerol 3-phosphate <=> H+ + ddca + 2-dodecanoyl-sn-glycerol 3-phosphate (rxn09123, EC 3.1.1.32)
- H2O + phosphatidylethanolamine didodecanoyl <=> H+ + ddca + 2-Acyl-sn-glycero-3-phosphoethanolamine dodecanoyl (rxn09130, EC 3.1.1.32)
- H2O + Phosphatidylglycerol didodecanoyl <=> H+ + ddca + 2-Acyl-sn-glycero-3-phosphoglycerol dodecanoyl (rxn09137, EC 3.1.1.32)
- H2O + 1,2-didodecanoyl-sn-glycerol 3-phosphate <=> 2 H+ + ddca + 1-dodecanoyl-sn-glycerol 3-phosphate (rxn09144, EC 3.1.1.4)
- H2O + phosphatidylethanolamine didodecanoyl <=> H+ + ddca + 1-Acyl-sn-glycero-3-phosphoethanolamine dodecanoyl (rxn09151, EC 3.1.1.4)
- H2O + Phosphatidylglycerol didodecanoyl <=> H+ + ddca + 1-Acyl-sn-glycero-3-phosphoglycerol dodecanoyl (rxn09158, EC 3.1.1.4)
- 2 NADPH + 3 H+ + Malonyl-CoA + Decanoate => H2O + 2 NADP + CoA + CO2 + ddca (rxn09440)
- H2O + NAD + Dodecanal => NADH + 2 H+ + ddca (rxn09958, EC 1.2.1.5)
- H+ [outside] + ddca [third compartment] <=> H+ [inside] + ddca [inside] (rxn12386)
- H2O + 0.005 1-Phosphatidyl-myo-inositol <=> 0.27 Palmitate + 0.5 sn-glycero-3-Phospho-1-inositol + 0.05 ocdca + 0.02 Decanoate + 0.06 ddca + 0.1 Myristic acid + 0.17 hexadecenoate + 0.24 octadecenoate + 0.09 octadecadienoate (n-C18:2) (rxn13381)
- H2O + 0.005 Lecithin <=> 0.27 Palmitate + 0.5 Glycerophosphocholine + 0.05 ocdca + 0.02 Decanoate + 0.06 ddca + 0.1 Myristic acid + 0.17 hexadecenoate + 0.24 octadecenoate + 0.09 octadecadienoate (n-C18:2) (rxn13382)
- H2O + 0.01 Triglyceride <=> 0.27 Palmitate + 0.05 ocdca + 0.02 Decanoate + 0.06 ddca + 0.1 Myristic acid + 0.01 1,2-Diacylglycerol, yeast-specific + 0.17 hexadecenoate + 0.24 octadecenoate + 0.09 octadecadienoate (n-C18:2) (rxn13401)
- 2 H2O + triglyceride estolide => 2 H+ + 2 ddca + lesquerella oil (rxn21620)
- H2O + 0.005 Lecithin <=> H+ + 0.27 Palmitate + 0.5 Glycerophosphocholine + 0.05 ocdca + 0.02 Decanoate + 0.06 ddca + 0.1 Myristic acid + 0.17 hexadecenoate + 0.24 octadecenoate + 0.09 octadecynoate (rxn30421)
- H+ [outside] + ddca [outside] <=> H+ [inside] + ddca [inside] (rxn30477)
- H2O + NADP + Dodecanal => NADPH + 2 H+ + ddca (rxn36541, EC 1.2.1.5)
- H2O [inside] + ATP [inside] + ddca [outside] => ADP [inside] + Phosphate [inside] + H+ [inside] + ddca [inside] (rxn50960)
- H2O + tridodecanoylglycerol => H+ + ddca + 2,3-didodecanoyl-sn-glycerol (rxn51214)
- H2O + N-dodecanoylsphing-4-enine <=> Sphingoid + ddca (rxn51361)
- H2O + N-dodecanoyl-(4R)-hydroxysphinganine <=> ddca + Phytosphingosine (rxn51364)
- H2O + 1-dodecanoylglycerol => H+ + Glycerol + ddca (rxn51897)
- H2O + N-(dodecanoyl)-sphinganine <=> Sphinganine + ddca (rxn52087)
- H2O + N-dodecanoylethanolamine <=> Aminoethanol + ddca (rxn52089)
- H2O + a dodecanoate ester <=> Alcohol + H+ + ddca (rxn52455)
- H2O + 1,2-didodecanoyl-3-O-[alpha-D-galactosyl-(1->6)-beta-D-galactosyl]-sn-glycerol <=> H+ + ddca + dodecanoyl-3-O-[alpha-D-galactosyl-(1->6)-beta-D-galactosyl]-sn-glycerol (rxn52640)
- H2O + 1-beta-D-galactosyl-2,3-didodecanoyl-sn-glycerol <=> H+ + ddca + 1-beta-D-galactosyl-dodecanoyl-sn-glycerol (rxn52645)
- H2O + 1,2-didodecanoyl-3-beta-D-galactosyl-sn-glycerol <=> H+ + ddca + dodecanoyl-3-beta-D-galactosyl-sn-glycerol (rxn52646)
- H2O + 1-octadecanoyl-2-dodecanoyl-sn-glycero-3-phosphocholine => H+ + ddca + 1-18:0-lysoPC (rxn53709)
- H2O + O2 + Dodecanal => H2O2 + H+ + ddca (rxn54590)
- H2O + Dodecanamide => NH3 + ddca (rxn55372)
- H2O + a dodecanoyl-[acp domain within a fatty acid synthase] <=> H+ + ddca + a holo-[acyl carrier protein] domain within a fatty acid synthase (rxn57395)
Consumed in:
- ATP + ddca + 2-Acyl-sn-glycero-3-phosphoethanolamine dodecanoyl <=> PPi + AMP + phosphatidylethanolamine didodecanoyl (rxn07946, EC 2.3.1.40)
- ATP + ddca + 2-Acyl-sn-glycero-3-phosphoglycerol dodecanoyl <=> PPi + AMP + Phosphatidylglycerol didodecanoyl (rxn07960, EC 2.3.1.40)
- ATP + ddca + ACP <=> PPi + AMP + Dodecanoyl-ACP (rxn08020, EC 6.2.1.20)
- ATP [inside] + CoA [inside] + H+ [inside] + ddca [outside] <=> PPi [inside] + AMP [inside] + H+ [outside] + Lauroyl-CoA [inside] (rxn08449, EC 6.2.1.3)
- 2 NADPH + 3 H+ + Malonyl-CoA + ddca => H2O + 2 NADP + CoA + CO2 + Myristic acid (rxn09437)
- ATP + CoA + ddca <=> PPi + AMP + Lauroyl-CoA (rxn09452, EC 6.2.1.3)
- 3 NADPH + O2 + 4 H+ + Malonyl-CoA + ddca <=> 3 H2O + 3 NADP + CoA + CO2 + tetradecenoate (rxn13281)
- NADPH + O2 + H+ + ddca => H2O + NADP + 12-Hydroxydodecanoic acid (rxn21636, EC 1.14.13.-)
- NADH + O2 + H+ + ddca => H2O + NAD + 12-Hydroxydodecanoic acid (rxn21647, EC 1.14.13.-)
- NADPH + O2 + H+ + ddca => H2O + NADP + omega-1 laurate (rxn21651, EC 1.14.13.-)
- 5 H2O + ATP + 5 NAD + 6 CoA + 5 FAD + ddca <=> 5 NADH + PPi + AMP + 6 Acetyl-CoA + 5 H+ + 5 FADH2 (rxn30478)
- O2 + ddca + Reduced flavoprotein (cytochrome P-450) <=> H2O + Oxidized flavoprotein (cytochrome P-450) + omega hydroxy dodecanoate (n-C12:0) (rxn34748)
- O2 + ddca + Reduced flavin <=> H2O + H+ + 12-Hydroxydodecanoic acid + Flavin (rxn45187)
- O2 + ddca + Reduced flavin <=> H2O + H+ + Flavin + 7-hydroxydodecanoate (rxn45752, EC 1.14.14.130)
- O2 + ddca + Reduced flavin <=> H2O + H+ + Flavin + omega-1 laurate (rxn46999)
- O2 + ddca + reduced [NADPH--hemoprotein reductase] <=> H2O + H+ + 12-Hydroxydodecanoic acid + oxidized [NADPH--hemoprotein reductase] (rxn50910)
- O2 + ddca + reduced [NADPH--hemoprotein reductase] <=> H2O + H+ + omega-1 laurate + oxidized [NADPH--hemoprotein reductase] (rxn51056)
- O2 + ddca + reduced [NADPH--hemoprotein reductase] <=> H2O + H+ + (11R)-hydroxydodecanoate + oxidized [NADPH--hemoprotein reductase] (rxn51432)
- ATP + H+ + ddca <=> PPi + dodecanoyl-AMP (rxn51778)
- O2 + ddca + reduced [NADPH--hemoprotein reductase] <=> H2O + H+ + 7-hydroxydodecanoate + oxidized [NADPH--hemoprotein reductase] (rxn52019)
- ATP [inside] + CoA [inside] + H+ [outside] + ddca [outside] <=> PPi [inside] + AMP [inside] + H+ [inside] + Lauroyl-CoA [inside] (rxn53207)
- H2O2 + ddca => H2O + 2-hydroxydodecanoate (rxn54295)
- O2 + ddca => (2R)-2-hydroperoxydodecanoate (rxn55546)
- O2 + ddca + reduced [NADPH--hemoprotein reductase] <=> H2O + H+ + 9-hydroxydodecanoate + oxidized [NADPH--hemoprotein reductase] (rxn56187)
- O2 + ddca + reduced [NADPH--hemoprotein reductase] <=> H2O + H+ + 8-hydroxydodecanoate + oxidized [NADPH--hemoprotein reductase] (rxn56191)
- O2 + ddca + reduced [NADPH--hemoprotein reductase] <=> H2O + H+ + 10-hydroxydodecanoate + oxidized [NADPH--hemoprotein reductase] (rxn56192)